Automatic matches of the figure's words to Homo sapiens gene names (unchecked): MYC, TH, COMA, TRAF2, PML, AN, HLA-DRB1

Caption: The disease-specific user interfaces for exploring targets at the pathway crosstalk level and associated data, illustrated for multiple sclerosis (MS). (A) The page for exploring pathway crosstalk genes. Bottom-right: a tabular display of the top 3 genes in pathway crosstalk together with an overview of evidence, tractability, druggability and effect estimates. Left: network visualization of crosstalk genes, labeled by symbols (rank), colored by rating and embedded with evidence. Also supported upon clicks is instantly switching to, for example, the page for exploring all target genes. (B) The page for the rich cross-referencing information on one target gene, IL7R. In addition to the general information, the information on priority (and evidence used in Pi for this gene), druggability and tractability are also provided, together with links externally (e.g. AlphaFold) and internally (e.g. details on PDB druggable pockets). (C) 3D view of the protein structure, 3UP1. Shown in blue is the druggable pocket. The source files used for viewing are downloadable.
Paper: Priority index: database of genetic targets in immune-mediated disease. Hai Fang, et al. Nucleic Acids Res. 2022 Jan 7;50(D1):D1358-D1367. PMC8728240, F2
Pathway figure: Priority index: database of genetic targets in immune-mediated disease
